Itga4+Itgb7
Organism: Mus musculus

Receptors in cell-cell communication lists:
Vcam1 (Vascular cell adhesion protein 1): listed by Baccin 2020, CellChatDB v2; VCAM signalling; cell-cell contact; KEGG: mmu04514; membrane ligand; curators' verdict: correct; PMID 16988024
Adam|Adam2: listed by Baccin 2020; membrane ligand; curators' verdict: correct
Madcam1 (Mucosal addressin cell adhesion molecule 1): listed by Baccin 2020; membrane ligand; curators' verdict: correct; PMID 16988024